A human disease entry

Genes:
  (UFS1) HPSE2 (heparanase 2 (inactive))
  (UFS2) LRIG2 (leucine rich repeats and immunoglobulin like domains 2)

Pathways:
  Axon guidance (hsa04360)
  Glycosaminoglycan degradation (hsa00531)

The disease described above: Urofacial syndrome
KEGG disease H00753
Category: Congenital malformation

The urofacial syndrome (UFS) is an autosomal recessive disorder characterized by the combination of urological problems and distorted facial expression. Failure of the urinary bladder to void in patients with UFS leads to recurrent urinary tract infection and subsequent renal failure.

Classification:
  Human diseases in ICD-11 classification > 20 Developmental anomalies > Multiple developmental anomalies or syndromes > LD2F  Syndromes with multiple structural anomalies, without predominant body system involvement

Cross-references:
  ICD-11: LD2F.1Y
  MeSH: C536480
  OMIM: 236730 615112

References:
  Mahmood S et al. First HPSE2 missense mutation in urofacial syndrome. Clin Genet 81:88-92 (2012) doi:10.1111/j.1399-0004.2011.01649.x
  Pang J et al. Loss-of-function mutations in HPSE2 cause the autosomal recessive urofacial syndrome. Am J Hum Genet 86:957-62 (2010) doi:10.1016/j.ajhg.2010.04.016
  Daly SB et al. Mutations in HPSE2 cause urofacial syndrome. Am J Hum Genet 86:963-9 (2010) doi:10.1016/j.ajhg.2010.05.006
  Stuart HM et al. LRIG2 mutations cause urofacial syndrome. Am J Hum Genet 92:259-64 (2013) doi:10.1016/j.ajhg.2012.12.002
